Pathway: 1-deoxy-D-xylulose 5-phosphate biosynthesis
Organism: Bacillus velezensis (strain DSM 23117 / BGSC 10A6 / LMG 26770 / FZB42) (Bacillus amyloliquefaciens subsp. plantarum)

Class: Metabolic intermediate biosynthesis

Sub-pathway: 1-deoxy-D-xylulose 5-phosphate from D-glyceraldehyde 3-phosphate and pyruvate
Step 1 of 1: 1-deoxy-D-xylulose-5-phosphate synthase, gene dxs (RBAM_022600), UniProt A7Z6J5, EC 2.2.1.7
  D-glyceraldehyde 3-phosphate + pyruvate + H(+) = 1-deoxy-D-xylulose 5-phosphate + CO2 [RHEA:12605]
  Cofactors: Mg(2+), thiamine diphosphate
  Function: Catalyzes the acyloin condensation reaction between C atoms 2 and 3 of pyruvate and glyceraldehyde 3-phosphate to yield 1-deoxy-D-xylulose-5-phosphate (DXP).
  Evidence for the pathway: by sequence model
